microRNA: hsa-miR-3622b-3p
Species: Homo sapiens
Database: miRTarBase
Content: experimentally tested microRNA to target interactions; genes are those of the organism named

Weak evidence from HITS-CLIP, PMID 19536157 (10):
- C1GALT1C1 (C1GALT1 specific chaperone 1)
- CLPTM1L (CLPTM1 like)
- COQ7 (coenzyme Q7, hydroxylase)
- CPLX2 (complexin 2)
- GRAP2 (GRB2 related adaptor protein 2)
- INSIG2 (insulin induced gene 2)
- PDE6B (phosphodiesterase 6B)
- SEC24B (SEC24 homolog B, COPII component)
- STPG1 (sperm tail PG-rich repeat containing 1)
- URM1 (ubiquitin related modifier 1)

Weak evidence from HITS-CLIP, PMID 23313552 (23):
ALDH1B1 ATXN3 CPT1A CTSS ELP3 FYTTD1 HSPA6 KIAA1328 MICA MICOS10 MMP17 MRNIP NEK4 PLGLB1 PLGLB2 RPP38-DT SIKE1 SLC2A11 TFRC UQCR11 ZNF33A ZNF460 ZNF708

Weak evidence from HITS-CLIP, PMID 23824327 (25):
- CLIC5 (CLIC family member 5)
- LINC00598 (long independently transcribed non-coding RNA 598)
- NTMT1 (N-terminal Xaa-Pro-Lys N-methyltransferase 1)
- SFR1 (SWI5 dependent homologous recombination repair protein 1)
- WEE1 (WEE1 G2 checkpoint kinase)
- SSR1 (signal sequence receptor subunit 1)
- MYO1H (myosin IH)
- TMEM59 (transmembrane protein 59)
- PHLDA3 (pleckstrin homology like domain family A member 3)
- ABHD13 (abhydrolase domain containing 13)
- NUDT16 (nudix hydrolase 16)
- NOS1AP (nitric oxide synthase 1 adaptor protein)
- CHMP1B (charged multivesicular body protein 1B)
- ZNF783 (zinc finger protein 783)
- C14orf180 (chromosome 14 open reading frame 180)
- ALDOA (aldolase, fructose-bisphosphate A)
- TIMM29 (translocase of inner mitochondrial membrane 29)
- RORA (RAR related orphan receptor A)
- MIOX (myo-inositol oxygenase)
- KLHL26 (kelch like family member 26)
- DNAJB5 (DnaJ heat shock protein family (Hsp40) member B5)
- ZNF891 (zinc finger protein 891)
- SRSF2 (serine and arginine rich splicing factor 2)
- ZFP30 (ZFP30 zinc finger protein)
- DNAH9 (dynein axonemal heavy chain 9)

Weak evidence from HITS-CLIP, PMID 24906430 (1):
BICD2

Weak evidence from PAR-CLIP, PMID 20371350 (10):
AOC3, DCTN6, FOXO3, GTPBP3, MRPS14, RBPJ, RCC2, SCML2, SEC14L5, ZBTB43

Weak evidence from PAR-CLIP, PMID 21572407 (3):
- BACH1 (BTB domain and CNC homolog 1)
- PRKACB (protein kinase cAMP-activated catalytic subunit beta)
- RRAGC (Ras related GTP binding C)

Weak evidence from PAR-CLIP, PMID 22012620 (5):
ACTN4, CCN1, FANCA, PLEKHM2, ZNF451

Weak evidence from PAR-CLIP, PMID 22100165 (2):
- ABHD15 (abhydrolase domain containing 15)
- MAPK9 (mitogen-activated protein kinase 9)

Weak evidence from PAR-CLIP, PMID 22291592 (1):
- RALY (RALY heterogeneous nuclear ribonucleoprotein)

Weak evidence from PAR-CLIP, PMID 23446348 (13):
- SCO1 (synthesis of cytochrome C oxidase 1)
- CRK (CRK proto-oncogene, adaptor protein)
- NKAP (NFKB activating protein)
- CCDC86 (coiled-coil domain containing 86)
- HMGB2 (high mobility group box 2)
- USP46 (ubiquitin specific peptidase 46)
- ABCC5 (ATP binding cassette subfamily C member 5)
- PPWD1 (peptidylprolyl isomerase domain and WD repeat containing 1)
- PARVG (parvin gamma)
- MSANTD4 (Myb/SANT DNA binding domain containing 4 with coiled-coils)
- ZCCHC8 (zinc finger CCHC-type containing 8)
- RPL7 (ribosomal protein L7)
- BIRC5 (baculoviral IAP repeat containing 5)

Weak evidence from PAR-CLIP, PMID 23592263 (5):
BAK1, PDK3, MKNK2, NUFIP2, TTLL1

Weak evidence from PAR-CLIP, PMID 26701625 (4):
CLEC17A, CSNK1D, KCNC4, UGGT1

Weak evidence from PAR-CLIP, PMID 27292025 (18):
- C7 (complement C7)
- CCNT1 (cyclin T1)
- CCPG1 (cell cycle progression 1)
- CGNL1 (cingulin like 1)
- CLPB (ClpB family mitochondrial disaggregase)
- FAM151B (family with sequence similarity 151 member B)
- GON7 (GON7 subunit of KEOPS complex)
- GPN1 (GPN-loop GTPase 1)
- MTPAP (mitochondrial poly(A) polymerase)
- MYBL2 (MYB proto-oncogene like 2)
- MYOM2 (myomesin 2)
- NUP42 (nucleoporin 42)
- PIK3CD (phosphatidylinositol-4,5-bisphosphate 3-kinase catalytic subunit delta)
- PLEKHG3 (pleckstrin homology and RhoGEF domain containing G3)
- THAP1 (THAP domain containing 1)
- TMEM169 (transmembrane protein 169)
- TMT1A (thiol methyltransferase 1A)
- ZNF490 (zinc finger protein 490)
